Organism: Drosophila melanogaster
Source: DroID transcription factor to gene interactions

Targets from REDfly-18-JAN-11 (1):
Hand

Transcription factor: tup (tailup)
